N-((3-(aminomethyl)phenyl)methyl)ethanimidamide
Sus scrofa, Comparative Toxicogenomics Database, MeSH C496401

Effects on cell and tissue processes:
- N-((3-(aminomethyl)phenyl)methyl)ethanimidamide inhibits the reaction [lipopolysaccharide, Escherichia coli O111 B4 results in increased positive regulation of nitric oxide biosynthetic process], in Coronary Vessels (PMID 21375526)
- N-((3-(aminomethyl)phenyl)methyl)ethanimidamide inhibits the reaction [[lipopolysaccharide, Escherichia coli O111 B4 results in increased positive regulation of nitric oxide biosynthetic process] which results in increased abundance of Nitrites], in Coronary Vessels (PMID 21375526)
- N-((3-(aminomethyl)phenyl)methyl)ethanimidamide inhibits the reaction [lipopolysaccharide, Escherichia coli O111 B4 inhibits the reaction [15-Hydroxy-11 alpha,9 alpha-(epoxymethano)prosta-5,13-dienoic Acid results in increased positive regulation of vasoconstriction]], in Coronary Vessels (PMID 21375526)
- N-((3-(aminomethyl)phenyl)methyl)ethanimidamide inhibits the reaction [lipopolysaccharide, Escherichia coli O111 B4 inhibits the reaction [Potassium Chloride results in increased positive regulation of vasoconstriction]], in Coronary Vessels (PMID 21375526)
